GPS2: pathway-derived functional interactions
Reactome functional interaction network. Organism: Homo sapiens.

GPS2 acts on [activation, same complex, shared input] H4C1.
GPS2 acts on [activation] CBX1, DAXX, EED, EZH2, PML, RBBP4, RBBP7, SUZ12.
GPS2 acts on and is inhibited (-) by [activation, inhibition] TRIM28.
GPS2 inhibits (-) and is acted on by [activation, inhibition] CARM1, CHD9, CREBBP, HELZ2, MED1, NCOA1, NCOA2, NCOA6, PPARA, SMARCD3, TGS1.
GPS2 is acted on by [activation, same complex, shared input] RXRA.
GPS2 is acted on by [activation, same complex] TBL1X, TBL1XR1.
GPS2 is acted on by [activation] CDK5, RB1, SIRT1.
GPS2 is acted on by [expression control] ELF1, GABPA.
GPS2 is functionally linked, without direction, to [same complex, shared input] H3-3A, H3C1, H3C15, KDM1A, KDM1B, KDM3A, KDM4A, MECP2, NR1H2, NR1H3, PPARG, RXRB.
GPS2 is functionally linked, without direction, to [same complex] HDAC3, NCOR1, NCOR2.
GPS2 is functionally linked, without direction, to [same reaction] CALM3.
GPS2 is functionally linked, without direction, to [shared input] FABP4.
GPS2 is inhibited by (-) [inhibition] CAMK4, PRKACA.